Organism: Bos taurus
Type: enzyme
General function: Energy production and conversion
Specific function: Cytochrome c oxidase is the component of the respiratory chain that catalyzes the reduction of oxygen to water. Subunits 1-3 form the functional core of the enzyme complex. CO I is the catalytic subunit of the enzyme. Electrons originating in cytochrome c are transferred via the copper A center of subunit 2 and heme A of subunit 1 to the bimetallic center formed by heme A3 and copper B.

Associated metabolites:
Copper; Heme

Pathways:
Energy metabolism; Oxidative phosphorylation

Protein: Cytochrome c oxidase subunit 1 (gene COX1, UniProt Q45LN9, BMDBP00045)